M_trehalose_keto_mycolate_phosphate_1_cyclopropanated_rings (cpd16274) in ModelSEED biochemistry

formula C98H189O18P, charge -3, mass 1684.0

Formed in:
- Trehalose 6-phosphate + M_PPM_keto_mycolate__1_cyclopropanated_rings <=> M_Polyprenyl_mannose + M_trehalose_keto_mycolate_phosphate_1_cyclopropanated_rings (rxn11367)
Consumed in:
- M_trehalose_keto_mycolate_phosphate_1_cyclopropanated_rings <=> Phosphate + M_trehalose_keto_mycolate__1_cyclopropanated_rings (rxn11372)